Pathway: pyridoxine 5'-phosphate biosynthesis
Organism: Nitrosospira multiformis (strain ATCC 25196 / NCIMB 11849 / C 71)

Class: Cofactor biosynthesis

Sub-pathway: pyridoxine 5'-phosphate from D-erythrose 4-phosphate
Step 5 of 5: Pyridoxine 5'-phosphate synthase, gene pdxJ (Nmul_A1759), UniProt Q2Y865, EC 2.6.99.2
  3-amino-2-oxopropyl phosphate + 1-deoxy-D-xylulose 5-phosphate = pyridoxine 5'-phosphate + phosphate + 2 H2O + H(+) [RHEA:15265]
  Location: Cytoplasm
  Evidence for the pathway: by sequence model
